Caption: Prioritization of total therapeutic proteins (53). TTT, Total therapeutic targets; TVT, Total vaccine target; NDT, Novel drug targets; HP, Hypothetical proteins; UPP, Unique pathway proteins; OM, Outer membrane proteins; EC, Extracellular proteins; CP, Cytoplasmic proteins; TP, Transmembrane proteins; BS, Broadspectrum. Here, cytoplasmic proteins, 4 (NP_837679.1, NP_837676.1, NP_837443.1, NP_836675.1,) and Transmembrane proteins, 9 (NP_836827.2, NP_839521.1, NP_837444.1, NP_836948.1, AAP19547.1, EFS14933.1, EFS13325.1, EFS11623.1, EFS10693.1).
Paper: Finding Potential Therapeutic Targets against Shigella flexneri through Proteome Exploration. Mohammad Uzzal Hossain, et al. Front Microbiol. 2016;7:1817. PMC5118456, F3
Pathway figure: Prioritization of total therapeutic proteins (53)
